St6galnac1, ST6 (alpha-N-acetyl-neuraminyl-2,3-beta-galactosyl-1,3)-N-acetylgalactosaminide alpha-2,6-sialyltransferase 1 (Mus musculus)
============================================================

Lipid-related gene in the LIPID MAPS Proteome Database (LMP000004). Gene ID 20445. UniProt Q9QZ39.

Synonyms: Siat7a
Alternate names: alpha-N-acetylgalactosaminide alpha-2,6-sialyltransferase 1; SIAT7-A; ST6GalNAcI; ST6GalNAc I; sialyltransferase 7A; sialyltransferase 7 ((alpha-N-acetylneuraminyl 2,3-beta-galactosyl-1,3)-N-acetyl galactosaminde alpha-2,6-sialyltransferase) A
Map Location: 11 E2 11
EC Number: 2.4.99.3
Catalytic Activity: CMP-N-acetylneuraminate + glycano-(1->3)-(N- acetyl-alpha-D-galactosaminyl)-glycoprotein = CMP + glycano- ((2->6)-alpha-N-acetylneuraminyl)-(N-acetyl-D-galactosaminyl)- glycoprotein.
Function: Transfers CMP-NeuAc with an alpha-2,6-linkage to the GalNAc residues of GalNAc-O-Ser/Thr, Gal-beta-1,3-GalNAc-O-Ser/Thr and NeuAc-alpha-2,3-Gal-beta-1,3-GalNAc-O-Ser/Thr are substrates. Higher activity towards GalNAc-O-Ser/Thr. {ECO:0000269 PubMed:10788794}.
Pathway: Protein modification; protein glycosylation.
Similarity: Belongs to the glycosyltransferase 29 family. {ECO:0000305}.
Subcellular Location: Golgi apparatus membrane {ECO:0000305}; Single-pass type II membrane protein {ECO:0000305}.
Tissue Specificity: Submaxillary gland, mammary gland, spleen and colon.
KEGG pathways: Metabolic pathways; Mucin type O-Glycan biosynthesis
Reactome pathways: Sialic acid metabolism
GO function: alpha-N-acetylgalactosaminide alpha-2,6-sialyltransferase activity (IDA)
GO process: ganglioside biosynthetic process (TAS); oligosaccharide biosynthetic process (IDA); protein glycosylation (IEA); sialylation (IDA)
GO component: Golgi apparatus (IEA); integral component of membrane (IEA)
Domains: Glycosyl transferase, family 29